PRKAB2: pathway-derived functional interactions
Reactome functional interaction network. Organism: Homo sapiens.

- PRKAB2 acts on [activation, catalysis] MLXIPL.
- PRKAB2 acts on [catalysis, same complex, shared input] ATG101, ATG13, RB1CC1, ULK1.
- PRKAB2 acts on [catalysis, same complex] PRKAA2.
- PRKAB2 acts on [catalysis] AMBRA1, ATG14, BECN1, DYNLL1, DYNLL2, HSPA8, LAMTOR1, LAMTOR2, LAMTOR3, LAMTOR4, LAMTOR5, MLST8, MTOR, PIK3C3, PIK3R4, PLIN2, PLIN3, PPARGC1A, RHEB, RPTOR, RRAGA, RRAGB, RRAGC, RRAGD, SLC38A9, TBC1D1, TP53, TSC1, TSC2.
- PRKAB2 is acted on by [activation] LEPR.
- PRKAB2 is acted on by [catalysis] CAB39, CAB39L, CAMKK2, PPM1A, STK11, STRADA, STRADB.
- PRKAB2 is functionally linked, without direction, to [catalysis, inhibition] MAPT.
- PRKAB2 is functionally linked, without direction, to [same complex, shared input] SESN1, SESN2.
- PRKAB2 is functionally linked, without direction, to [same complex] PRKAA1, PRKAG1, PRKAG2, PRKAG3.
- PRKAB2 is functionally linked, without direction, to [same reaction] CALM3.